LINC01206 (Homo sapiens): relations recorded in Comparative Toxicogenomics Database

LINC01206 is affected by 4,4'-sulfonyldiphenol [PMID 30616060].